Text mining of the figure suggests these Homo sapiens genes: CTNNB1, BDNF, GSK3A, GSK3B, DCC, SEMA3A

Caption: Possible signaling of G. biloba (EGb 761) induced neuroprotection and neurogenesis.We propose that neuroprotective mechanism(s) of EGb 761 are mediated via multiple pathways: 1) EGb 761 activates hemeoxygenase 1 (HO1), which cleaves heme to form biliverdin and carbon monoxide (CO). CO increases intracellular cyclic guanosine monophosphate (cGMP) production, which mediates axon branching by activating chemoattractive semaphorin 3A (SEMA3A) and also by inhibiting glycogen synthase kinase 3 (GSK-3). GSK-3 inhibition increases the activity of collapsing response mediator protein-2 (CRMP-2), leading to cell survival and cell neuroplasticity; 2) EGb 761 activates the vascular endothelial growth factor (VEGF)/endothelial nitric oxide synthase (eNOS)/nitric oxide (NO) pathway that leads to chemoattractant SEMA3A activation and angiogenesis; 3) EGb 761 increases Wnt and activates Wnt/β-catenin pathway and, by inhibiting GSK-3, leads to neurogenesis, proliferation and migration; 4) EGb 761 directly activates brain derived neurotrophic factor (BDNF) and increases cell survival and neuroplasticity; and 5) EGb 761 activates netrin 1 and its receptors deleted in colorectal cancer (DCC) and uncoordinated gene 5B (UNC5B), leading to increased neurogenesis, proliferation and migration. Activation (⟶), inhibition (⊣), mutual activation (⟷).(Figure modified from Nada et al. Molecular Neurobiology. 2014;49:945-956.)
Paper: Repair and regeneration properties of Ginkgo biloba after ischemic brain injury. Aparna Raghavan, et al. Neural Regen Res. 2014 Jun 1;9(11):1104-1107. PMC4133771, F1
Pathway figure: Possible signaling of G
